L-leucine biosynthesis in Buchnera aphidicola subsp. Diuraphis noxia

Class: Amino-acid biosynthesis

Sub-pathway: L-leucine from 3-methyl-2-oxobutanoate
Step 1 of 4: 2-isopropylmalate synthase, gene leuA, UniProt O85070, EC 2.3.3.13
  3-methyl-2-oxobutanoate + acetyl-CoA + H2O = (2S)-2-isopropylmalate + CoA + H(+) [RHEA:21524]
  Cofactors: Mn(2+)
  Location: Cytoplasm
  Evidence for the pathway: by sequence model
Step 2 of 4: 3-isopropylmalate dehydratase large subunit, gene leuC, UniProt O85072, EC 4.2.1.33
  (2R,3S)-3-isopropylmalate = (2S)-2-isopropylmalate [RHEA:32287]
  Cofactors: [4Fe-4S] cluster
  Function: Catalyzes the isomerization between 2-isopropylmalate and 3-isopropylmalate, via the formation of 2-isopropylmaleate.
  Evidence for the pathway: by sequence model
Step 2 of 4: 3-isopropylmalate dehydratase small subunit, gene leuD, UniProt O85073, EC 4.2.1.33
  (2R,3S)-3-isopropylmalate = (2S)-2-isopropylmalate [RHEA:32287]
  Function: Catalyzes the isomerization between 2-isopropylmalate and 3-isopropylmalate, via the formation of 2-isopropylmaleate.
Step 3 of 4: 3-isopropylmalate dehydrogenase, gene leuB, UniProt O85071, EC 1.1.1.85
  (2R,3S)-3-isopropylmalate + NAD(+) = 4-methyl-2-oxopentanoate + CO2 + NADH [RHEA:32271]
  Cofactors: Mg(2+), Mn(2+)
  Location: Cytoplasm
  Function: Catalyzes the oxidation of 3-carboxy-2-hydroxy-4-methylpentanoate (3-isopropylmalate) to 3-carboxy-4-methyl-2-oxopentanoate. The product decarboxylates to 4-methyl-2 oxopentanoate.
  Evidence for the pathway: by sequence model
